Pathway figure: Alterations induced on SIRT1/PGC-1A pathway by ABOs
Paper: Changes in PGC‐1α/SIRT1 Signaling Impact on Mitochondrial Homeostasis in Amyloid-Beta Peptide Toxicity Model. Jessica D. Panes, et al. Front Pharmacol. 2020;11:709. PMC7261959, F12
Possible Homo sapiens genes, matched automatically to the figure's text: SIRT1, MFN1, NRF1, TFAM
Possible Mus musculus genes, matched automatically to the figure's text: Sirt1, Mfn1, te, Nrf1, Tfam

Caption: Model of alterations induced on SIRT1/PGC-1α pathway by AβOs. (A). Healthy neuronal conditions were energy depletion and/or decreased catabolic rates can be sensed by SIRT1 promoting the PGC-1α deacetylation (1). Transcription and co-activates of factors like NRF- 1/2 for the expression of nuclear-encoded mitochondrial genes and dynamic mitochondrial proteins, requires of PGC-1α translocation (2). Coordinated mitochondrial dynamics (3, fission/fusion), depends of adequate expression of Mfn1, Drp1. (B). In AβOs treated neurons, the PGC-1α is unable to be deacetylated and to translocate to the nucleus (4). The expression of key genes is loss (5), and imbalance between fusion and fission to promote the granular mitochondrial phenotype (6) and neuronal death.
